Coenzyme A biosynthesis in Cupriavidus pinatubonensis (strain JMP 134 / LMG 1197) (Cupriavidus necator (strain JMP 134))

Class: Cofactor biosynthesis

Sub-pathway: CoA from (R)-pantothenate
Step 1 of 5: Type III pantothenate kinase, gene coaX (Reut_A0103), UniProt Q477E8, EC 2.7.1.33
  (R)-pantothenate + ATP = (R)-4'-phosphopantothenate + ADP + H(+) [RHEA:16373]
  Cofactors: NH4(+), K(+)
  Location: Cytoplasm
  Evidence for the pathway: by sequence model
Step 4 of 5: Phosphopantetheine adenylyltransferase, gene coaD (Reut_A0338), UniProt Q476G3, EC 2.7.7.3
  (R)-4'-phosphopantetheine + ATP + H(+) = 3'-dephospho-CoA + diphosphate [RHEA:19801]
  Cofactors: Mg(2+)
  Location: Cytoplasm
  Evidence for the pathway: by sequence model
Step 5 of 5: Dephospho-CoA kinase, gene coaE (Reut_A2963), UniProt Q46X10, EC 2.7.1.24
  3'-dephospho-CoA + ATP = ADP + CoA + H(+) [RHEA:18245]
  Location: Cytoplasm
  Evidence for the pathway: by sequence model
